# coronatine-insensitive protein 1
KEGG ortholog K13463
Symbol: COI-1

Pathways:
* Plant hormone signal transduction (map04075)

Functional classification:
* KEGG Orthology (KO) > Brite Hierarchies > Protein families: genetic information processing > Ubiquitin system
* Ubiquitin system > Ubiquitin ligases (E3) > Multi subunit type E3 > SCF complex > Target recognizing subunit (F-box)

Genes in model organisms:
* Arabidopsis thaliana (thale cress): COI1
* Oryza sativa japonica (Japanese rice): COI1, COI2, B1122D01.5

References:
* Katsir L et al. Jasmonate signaling: a conserved mechanism of hormone sensing. Curr Opin Plant Biol 11:428-35 (2008) doi:10.1016/j.pbi.2008.05.004
* Xie DX et al. COI1: an Arabidopsis gene required for jasmonate-regulated defense and fertility. Science 280:1091-4 (1998) PMID:9582125
